Reaction: NAD+ + (S)-Mandelate <-> NADH + H+ + alpha-Oxo-benzeneacetic acid (SABIO-RK)
KEGG Reaction: R03792